Butylhydroxybutylnitrosamine
Rattus norvegicus, Comparative Toxicogenomics Database, MeSH D002085

Butylhydroxybutylnitrosamine results in increased expression of protein:
- Aldh1a1, Cd44, Krt14 (PMID 33211169)
- H2ax (PMID 26338220)
- Hgf (PMID 35771629)
- Vegfa (PMID 24888239)

Butylhydroxybutylnitrosamine results in increased expression of mRNA:
- Myc, Stat3 (PMID 35771629)

Interactions in context:
- [Butylhydroxybutylnitrosamine co-treated with Propolis analog] results in increased expression of BIRC5 mRNA (PMID 26111810)
- [Butylhydroxybutylnitrosamine co-treated with Propolis analog] results in increased expression of CCND1 mRNA (PMID 26111810)
- [Nicotine co-treated with Butylhydroxybutylnitrosamine] results in increased expression of CHRNA7 protein (PMID 29501575)
- 2-Acetylaminofluorene inhibits the reaction [[Diethylnitrosamine co-treated with Methylnitrosourea co-treated with Butylhydroxybutylnitrosamine co-treated with diisopropanolnitrosamine co-treated with 1,2-Dimethylhydrazine] results in decreased expression of IFNG protein] (PMID 14736494)
- [Diethylnitrosamine co-treated with Methylnitrosourea co-treated with Butylhydroxybutylnitrosamine co-treated with diisopropanolnitrosamine co-treated with 1,2-Dimethylhydrazine] results in decreased expression of IFNG protein (PMID 14736494)
- [Diethylnitrosamine co-treated with Methylnitrosourea co-treated with Butylhydroxybutylnitrosamine co-treated with diisopropanolnitrosamine co-treated with 1,2-Dimethylhydrazine] results in decreased expression of IL2 protein (PMID 14736494)
- Hexamethonium inhibits the reaction [[Nicotine co-treated with Butylhydroxybutylnitrosamine] results in increased expression of MKI67 protein] (PMID 29501575)
- methyllycaconitine inhibits the reaction [[Nicotine co-treated with Butylhydroxybutylnitrosamine] results in increased expression of MKI67 protein] (PMID 29501575)
- [Nicotine co-treated with Butylhydroxybutylnitrosamine] results in increased expression of MKI67 protein (PMID 29501575)
- 3,3'-diindolylmethane inhibits the reaction [[Butylhydroxybutylnitrosamine co-treated with Cacodylic Acid] results in increased expression of NUMA1 protein] (PMID 26251508)
- [Butylhydroxybutylnitrosamine co-treated with Cacodylic Acid] results in increased expression of NUMA1 protein (PMID 26251508)
- lupeol inhibits the reaction [[Butylhydroxybutylnitrosamine co-treated with Cacodylic Acid] results in increased expression of NUMA1 protein] (PMID 26251508)
- 3,3'-diindolylmethane inhibits the reaction [[Butylhydroxybutylnitrosamine co-treated with Cacodylic Acid] results in decreased expression of PTEN protein] (PMID 26251508)
- [Butylhydroxybutylnitrosamine co-treated with Cacodylic Acid] results in decreased expression of PTEN protein (PMID 26251508)
- lupeol inhibits the reaction [[Butylhydroxybutylnitrosamine co-treated with Cacodylic Acid] results in decreased expression of PTEN protein] (PMID 26251508)
- 3,3'-diindolylmethane inhibits the reaction [[Butylhydroxybutylnitrosamine co-treated with Cacodylic Acid] results in increased expression of PTGS2 protein] (PMID 26251508)
- [Butylhydroxybutylnitrosamine co-treated with Cacodylic Acid] results in increased expression of PTGS2 protein (PMID 26251508)
- lupeol inhibits the reaction [[Butylhydroxybutylnitrosamine co-treated with Cacodylic Acid] results in increased expression of PTGS2 protein] (PMID 26251508)
- 3,3'-diindolylmethane inhibits the reaction [[Butylhydroxybutylnitrosamine co-treated with Cacodylic Acid] results in increased phosphorylation of RELA protein] (PMID 26251508)
- [Butylhydroxybutylnitrosamine co-treated with Cacodylic Acid] results in increased phosphorylation of RELA protein (PMID 26251508)
- lupeol inhibits the reaction [[Butylhydroxybutylnitrosamine co-treated with Cacodylic Acid] results in increased phosphorylation of RELA protein] (PMID 26251508)
- Hexamethonium inhibits the reaction [[Nicotine co-treated with Butylhydroxybutylnitrosamine] results in increased expression of STAT3 protein modified form] (PMID 29501575)
- methyllycaconitine inhibits the reaction [[Nicotine co-treated with Butylhydroxybutylnitrosamine] results in increased expression of STAT3 protein modified form] (PMID 29501575)
- [Nicotine co-treated with Butylhydroxybutylnitrosamine] results in increased expression of STAT3 protein modified form (PMID 29501575)
- 3,3'-diindolylmethane inhibits the reaction [[Butylhydroxybutylnitrosamine co-treated with Cacodylic Acid] results in increased expression of TNF protein] (PMID 26251508)
- [Butylhydroxybutylnitrosamine co-treated with Cacodylic Acid] results in increased expression of TNF protein (PMID 26251508)
- lupeol inhibits the reaction [[Butylhydroxybutylnitrosamine co-treated with Cacodylic Acid] results in increased expression of TNF protein] (PMID 26251508)
- [Butylhydroxybutylnitrosamine co-treated with Propolis analog] results in increased expression of TOP2A mRNA (PMID 26111810)

Effects on cell and tissue processes:
- Butylhydroxybutylnitrosamine results in increased mononuclear cell migration, in Urinary Bladder (PMID 33211169)
- [Nicotine co-treated with Butylhydroxybutylnitrosamine] results in increased negative regulation of organ growth, in Liver (PMID 29501575)
- [Nicotine results in increased response to toxic substance] which results in increased susceptibility to Butylhydroxybutylnitrosamine, in Urinary Bladder (PMID 29501575)
